Organism: Shewanella baltica (strain OS155 / ATCC BAA-1091)

Sub-pathway: (S)-tetrahydrodipicolinate from L-aspartate
Step 3 of 4: 4-hydroxy-tetrahydrodipicolinate synthase, gene dapA (Sbal_2552), UniProt A3D5N2, EC 4.3.3.7
  L-aspartate 4-semialdehyde + pyruvate = (2S,4S)-4-hydroxy-2,3,4,5-tetrahydrodipicolinate + H2O + H(+) [RHEA:34171]
  Location: Cytoplasm
  Function: Catalyzes the condensation of (S)-aspartate-beta-semialdehyde [(S)-ASA] and pyruvate to 4-hydroxy-tetrahydrodipicolinate (HTPA).
  Evidence for the pathway: by sequence model
Step 4 of 4: 4-hydroxy-tetrahydrodipicolinate reductase, gene dapB (Sbal_3306), UniProt A3D7S3, EC 1.17.1.8
  (S)-2,3,4,5-tetrahydrodipicolinate + NAD(+) + H2O = (2S,4S)-4-hydroxy-2,3,4,5-tetrahydrodipicolinate + NADH + H(+) [RHEA:35323]
  (S)-2,3,4,5-tetrahydrodipicolinate + NADP(+) + H2O = (2S,4S)-4-hydroxy-2,3,4,5-tetrahydrodipicolinate + NADPH + H(+) [RHEA:35331]
  Location: Cytoplasm
  Evidence for the pathway: by sequence model

Sub-pathway: LL-2,6-diaminopimelate from (S)-tetrahydrodipicolinate (succinylase route)
Step 1 of 3: 2,3,4,5-tetrahydropyridine-2,6-dicarboxylate N-succinyltransferase, gene dapD (Sbal_1447), UniProt A3D2K2, EC 2.3.1.117
  (S)-2,3,4,5-tetrahydrodipicolinate + succinyl-CoA + H2O = (S)-2-succinylamino-6-oxoheptanedioate + CoA [RHEA:17325]
  Location: Cytoplasm
  Evidence for the pathway: by sequence model
Step 3 of 3: Succinyl-diaminopimelate desuccinylase, gene dapE (Sbal_2367), UniProt A3D547, EC 3.5.1.18
  N-succinyl-(2S,6S)-2,6-diaminopimelate + H2O = (2S,6S)-2,6-diaminopimelate + succinate [RHEA:22608]
  Cofactors: Zn(2+), Co(2+)
  Function: Catalyzes the hydrolysis of N-succinyl-L,L-diaminopimelic acid (SDAP), forming succinate and LL-2,6-diaminopimelate (DAP), an intermediate involved in the bacterial biosynthesis of lysine and meso-diaminopimelic acid, an essential component of bacterial cell walls.
  Evidence for the pathway: by sequence model

Sub-pathway: DL-2,6-diaminopimelate from LL-2,6-diaminopimelate
Step 1 of 1: Diaminopimelate epimerase, gene dapF (Sbal_3995), UniProt A3D9Q0, EC 5.1.1.7
  (2S,6S)-2,6-diaminopimelate = meso-2,6-diaminopimelate [RHEA:15393]
  Location: Cytoplasm
  Function: Catalyzes the stereoinversion of LL-2,6-diaminopimelate (L,L-DAP) to meso-diaminopimelate (meso-DAP), a precursor of L-lysine and an essential component of the bacterial peptidoglycan.
  Evidence for the pathway: by sequence model

Pathway: L-lysine biosynthesis via DAP pathway (amino-acid biosynthesis) in Shewanella baltica (strain OS155 / ATCC BAA-1091).
